aflatoxin-B1-N7-guanine
Rattus norvegicus, Comparative Toxicogenomics Database, MeSH C514713

Effects on cell and tissue processes:
- [Aflatoxin B1 affects aflatoxin metabolic process] which results in increased abundance of aflatoxin-B1-N7-guanine, in Urine (PMID 34015426)
- [sulforaphane results in increased glutathione transferase activity] inhibits the reaction [Aflatoxin B1 results in increased abundance of aflatoxin-B1-N7-guanine], in Liver (PMID 25450479)
